MNXR191188: RE2292

Reaction: NADH (MNXM10) + H(+) (MNXM1) + 4-methyl-2-oxopentanoate (MNXM404) = (2R)-hydroxy-4-methylpentanoate (MNXM1106763) + NAD(+) (MNXM8)
Mass and charge balanced.
Compounds:
- NADH (MNXM10; chebi:57945), C21H27N7O14P2, charge -2, SMILES NC(=O)C1=CN([C@@H]2O[C@H](COP(=O)([O-])OP(=O)([O-])OC[C@H]3O[C@@H](N4C=NC5=C4N=CN=C5N)[C@H](O)[C@@H]3O)[C@@H](O)[C@H]2O)C=CC1
- H(+) (MNXM1; mnx:PROTON), H, charge 1, SMILES [H+]
- 4-methyl-2-oxopentanoate (MNXM404; chebi:17865), C6H9O3, charge -1, SMILES CC(C)CC(=O)C(=O)[O-]
- (2R)-hydroxy-4-methylpentanoate (MNXM1106763; chebi:55535), C6H11O3, charge -1, SMILES CC(C)C[C@@H](O)C(=O)[O-]
- NAD(+) (MNXM8; chebi:57540), C21H26N7O14P2, charge -1, SMILES NC(=O)C1=CC=C[N+]([C@@H]2O[C@H](COP(=O)([O-])OP(=O)([O-])OC[C@H]3O[C@@H](N4C=NC5=C4N=CN=C5N)[C@H](O)[C@@H]3O)[C@@H](O)[C@H]2O)=C1
EC numbers: 1.1; 1.1.1; 1.1.1.27 (L-lactate dehydrogenase); 1.1.1.272 (D-2-hydroxyacid dehydrogenase (NADP(+))); 1.1.1.28 (D-lactate dehydrogenase); 1.1.1.345 (D-2-hydroxyacid dehydrogenase (NAD(+))); 1.1.1.37 ((S)-malate dehydrogenase (NAD(+), oxaloacetate-forming))

The same reaction in each source database:
- BiGG RE2292C (RE2292): 4-Methyl-2-oxopentanoate + H+ + Nicotinamide adenine dinucleotide - reduced = Nicotinamide adenine dinucleotide + (R)-2-hydroxy-4-methylpentanoate
- MetaCyc RXN-16245: (R)-2-hydroxy-4-methylpentanoate + NAD+ <= 4-methyl-2-oxopentanoate + NADH + H+
- Rhea 10052: (2R)-hydroxy-4-methylpentanoate + NAD(+) = 4-methyl-2-oxopentanoate + NADH + H(+)
- SABIO-RK 12853: NADH + H+ + 4-Methyl-2-oxopentanoate = NAD+ + D-2-Hydroxyisocaproate
- SABIO-RK 9852: NADH + H+ + 4-Methyl-2-oxopentanoate = NAD+ + 2-Hydroxyisocaproate
- ModelSEED rxn45233: NAD + D-2-Hydroxyisocaproate = NADH + H+ + 4MOP
- VMH R2HICR: h + Nicotinamide adenine dinucleotide - reduced + 4-methyl-2-oxopentanoate => Nicotinamide adenine dinucleotide + (R)-2-Hydroxyisocaproate
- VMH RE2292C: Nicotinamide adenine dinucleotide + (R)-2-hydroxy-4-methylpentanoate => h + Nicotinamide adenine dinucleotide - reduced + 4-methyl-2-oxopentanoate
